Pathway figure: Role of the glutamate oxaloacetate transaminases: 3-mercaptopyruvate sulfurtransferase (CAT:MST) axis in promoting and sustaining cancer
Paper: Cysteine Aminotransferase (CAT): A Pivotal Sponsor in Metabolic Remodeling and an Ally of 3-Mercaptopyruvate Sulfurtransferase (MST) in Cancer. Ana Hipólito, et al. Molecules. 2020 Sep;25(17):3984. PMC7504796, F1
Possible Homo sapiens genes, matched automatically to the figure's text: KRAS, MCAT, KEAP1
Possible Mus musculus genes, matched automatically to the figure's text: Kras, Mcat, H2-S, Apk, Keap1

Caption: Role of the glutamate oxaloacetate transaminases: 3-mercaptopyruvate sulfurtransferase (CAT:MST) axis in promoting and sustaining cancer. Cancer cells presenting defective mitochondrial electron transport chain (mETC) exhibit low levels of NADH/NAD+ and mitochondrial aspartate (mAsp). These cells can take advantage of the reversible reaction catalyzed by cytoplasmic CAT (cCAT) (but not mitochondrial CAT (mCAT)), as observed in cancer cells with KRAS mutations, directing it to the production of Asp rather than its consumption, maintaining growth and survival. MST is pointed as a facilitator of cancer, probably due to multiple effects of H2S: (1) cytoprotection and chemoresistance by stimulating phosphoinositide 3-kinases (PI3K)—protein kinase B (Akt), p3—MAPK and nuclear factor erythroid 2—related factor 2 (Nrf2) pathways; (2) evasion of apoptosis by stimulating Nrf2, together with MERK and kelch-like ECH-associated protein 1 (Keap1); (3) angiogenesis promotion by increasing neovascularization through a KATP channel/p38/hsp27 pathway, leading to the activation of MAPK pathways, and (4) stimulation of cellular bioenergetics by directly injecting reducing equivalents into the mETC, and by persulfidation ATP synthase, glycolytic enzymes and lactate dehydrogenase.
